A compound

## Properties
- Formula: C35H60N12O6
- Exact mass: 744.4759
- Mol weight: 744.93

## Classification
- Natural toxins > Venoms > Spider venoms > Argiopinins

Name of this compound: Argiopinin II
KEGG compound C20094

## Cross-references
- CAS: 117233-42-8
- PubChem: 135626554
- ChEBI: 144395
